MNXR201098: reaction in the MetaNetX namespace

Reaction: (3R,6R)-hydroxy-alpha-ionone + (3R)-3-hydroxy-10'-apo-beta-carotenal = lutein + O2
Mass and charge balanced.
Compounds:
- (3R,6R)-hydroxy-alpha-ionone (MNXM1129874; chebi:177904), C13H20O2, charge 0, SMILES CC(=O)/C=C/[C@H]1C(C)=C[C@H](O)CC1(C)C
- (3R)-3-hydroxy-10'-apo-beta-carotenal (MNXM1365312; chebi:177902), C27H36O2, charge 0, SMILES CC1=C(/C=C/C(C)=C/C=C/C(C)=C/C=C/C=C(C)/C=C/C=O)C(C)(C)C[C@H](O)C1
- lutein (MNXM1371524; chebi:28838), C40H56O2, charge 0, SMILES CC1=C[C@H](O)CC(C)(C)[C@H]1/C=C/C(C)=C/C=C/C(C)=C/C=C/C=C(C)/C=C/C=C(C)/C=C/C1=C(C)C[C@@H](O)CC1(C)C
- O2 (MNXM735438; chebi:15379), O2, charge 0, SMILES O=O

The same reaction in each source database:
- Rhea 68428: lutein + O2 = (3R,6R)-hydroxy-alpha-ionone + (3R)-3-hydroxy-10'-apo-beta-carotenal
